Organism: Escherichia coli O6:H1 (strain CFT073 / ATCC 700928 / UPEC)

Sub-pathway: L-cysteine from L-serine
Step 1 of 2: Serine acetyltransferase, gene cysE (c4429), UniProt P0A9D5, EC 2.3.1.30
  L-serine + acetyl-CoA = O-acetyl-L-serine + CoA [RHEA:24560]
  Location: Cytoplasm

Pathway: L-cysteine biosynthesis (amino-acid biosynthesis) in Escherichia coli O6:H1 (strain CFT073 / ATCC 700928 / UPEC).
